Organism: Escherichia coli (strain 55989 / EAEC)

Sub-pathway: L-leucine from 3-methyl-2-oxobutanoate
Step 1 of 4: 2-isopropylmalate synthase, gene leuA (EC55989_0072), UniProt B7LFU5, EC 2.3.3.13
  3-methyl-2-oxobutanoate + acetyl-CoA + H2O = (2S)-2-isopropylmalate + CoA + H(+) [RHEA:21524]
  Cofactors: Mn(2+)
  Location: Cytoplasm
  Function: Catalyzes the condensation of the acetyl group of acetyl-CoA with 3-methyl-2-oxobutanoate (2-ketoisovalerate) to form 3-carboxy-3-hydroxy-4-methylpentanoate (2-isopropylmalate).
  Evidence for the pathway: by sequence model
Step 2 of 4: 3-isopropylmalate dehydratase large subunit, gene leuC (EC55989_0070), UniProt B7L4J3, EC 4.2.1.33
  (2R,3S)-3-isopropylmalate = (2S)-2-isopropylmalate [RHEA:32287]
  Cofactors: [4Fe-4S] cluster
  Function: Catalyzes the isomerization between 2-isopropylmalate and 3-isopropylmalate, via the formation of 2-isopropylmaleate.
  Evidence for the pathway: by sequence model
Step 2 of 4: 3-isopropylmalate dehydratase small subunit, gene leuD (EC55989_0069), UniProt B7L4J2, EC 4.2.1.33
  (2R,3S)-3-isopropylmalate = (2S)-2-isopropylmalate [RHEA:32287]
  Evidence for the pathway: by sequence model

Pathway: L-leucine biosynthesis (amino-acid biosynthesis) in Escherichia coli (strain 55989 / EAEC).
